enabled by SEN1 Scer
Organism: Saccharomyces cerevisiae S288C
Type: Gene Ontology causal activity model

Activities:
1. protein binding, enabled by SEN1 [direct assay: PMID 35857496]
   input: CPX-2660 [PMID 35857496]
   occurs in: nucleus [PMID 35857496]
   part of: termination of RNA polymerase III transcription [PMID 35857496]

Gene products: CPX-2660, SEN1